Mt1 (MGI:MGI:97171)
GO-CAM causal activity model. Organism: Mus musculus.

Annotated activities:
- Mt1 has copper ion binding [direct assay: PMID 9358851]
- Mt1 has metal ion binding [direct assay: PMID 12130647, PMID 15033980]
- Mt1 acts causally upstream of or within cellular response to chromate [direct assay: PMID 18605988]
- Mt1 acts causally upstream of or within regulation of cellular response to oxidative stress [mutant phenotype: PMID 11792622]
- Mt1 acts causally upstream of or within detoxification of copper ion [genetic interaction: PMID 8640230]
- Mt1 acts causally upstream of or within intracellular monoatomic cation homeostasis [direct assay: PMID 12130647, PMID 15033980]
- Mt1 acts causally upstream of or within cellular response to zinc ion [direct assay: PMID 18605988]
- Mt1 acts causally upstream of or within intracellular zinc ion homeostasis [mutant phenotype: PMID 11792622]
- Mt1 has zinc ion binding [author statement supported by traceable reference: PMID 11792622]
Other statements:
- Mt1 (located in cytosol) [direct assay: PMID 9358851]
- Mt1 (located in lysosome) [direct assay: PMID 9358851]